AMP biosynthesis via de novo pathway in Clostridium botulinum (strain Alaska E43 / Type E3)

Class: Purine metabolism

Sub-pathway: AMP from IMP
Step 1 of 2: Adenylosuccinate synthetase, gene purA (CLH_3370), UniProt B2V1S6, EC 6.3.4.4
  IMP + L-aspartate + GTP = N(6)-(1,2-dicarboxyethyl)-AMP + GDP + phosphate + 2 H(+) [RHEA:15753]
  Cofactors: Mg(2+)
  Location: Cytoplasm
  Function: Plays an important role in the de novo pathway of purine nucleotide biosynthesis. Catalyzes the first committed step in the biosynthesis of AMP from IMP.
  Evidence for the pathway: by sequence model
